Tetradecanoylphorbol Acetate (part 18 of 18)
Homo sapiens, Comparative Toxicogenomics Database, MeSH D013755

- [Tetradecanoylphorbol Acetate co-treated with Ionomycin] results in increased positive regulation of T cell cytokine production, in CD4-Positive T-Lymphocytes (PMID 20211254)
- [[JUN gene mutant form results in increased activity of JUN protein] which results in increased susceptibility to Tetradecanoylphorbol Acetate] which results in increased positive regulation of transcription by RNA polymerase II, in HEK293 Cells (PMID 27278863)
- [[MAP2K6 gene mutant form results in increased activity of MAP2K6 protein] which results in increased susceptibility to Tetradecanoylphorbol Acetate] which results in increased positive regulation of transcription by RNA polymerase II, in HEK293 Cells (PMID 27278863)
- [[MAP3K1 gene mutant form results in increased activity of MAP3K1 protein] which results in increased susceptibility to Tetradecanoylphorbol Acetate] which results in increased positive regulation of transcription by RNA polymerase II, in HEK293 Cells (PMID 27278863)
- pyrazolanthrone inhibits the reaction [[[MAP2K6 gene mutant form results in increased activity of MAP2K6 protein] which results in increased susceptibility to Tetradecanoylphorbol Acetate] which results in increased positive regulation of transcription by RNA polymerase II], in HEK293 Cells (PMID 27278863)
- pyrazolanthrone inhibits the reaction [[[MAP3K1 gene mutant form results in increased activity of MAP3K1 protein] which results in increased susceptibility to Tetradecanoylphorbol Acetate] which results in increased positive regulation of transcription by RNA polymerase II], in HEK293 Cells (PMID 27278863)
- SB 203580 inhibits the reaction [[[MAP2K6 gene mutant form results in increased activity of MAP2K6 protein] which results in increased susceptibility to Tetradecanoylphorbol Acetate] which results in increased positive regulation of transcription by RNA polymerase II], in HEK293 Cells (PMID 27278863)
- SB 203580 inhibits the reaction [[[MAP3K1 gene mutant form results in increased activity of MAP3K1 protein] which results in increased susceptibility to Tetradecanoylphorbol Acetate] which results in increased positive regulation of transcription by RNA polymerase II], in HEK293 Cells (PMID 27278863)
- 3,3',4,5'-tetrahydroxystilbene inhibits the reaction [[Tetradecanoylphorbol Acetate co-treated with Calcimycin] affects positive regulation of tumor necrosis factor production], in Mast Cells, Cell Line (PMID 23426871)
- galangin inhibits the reaction [[Tetradecanoylphorbol Acetate co-treated with Calcimycin] affects positive regulation of tumor necrosis factor production], in Mast Cells, Cell Line (PMID 23535185)
- pyrazolanthrone inhibits the reaction [[Tetradecanoylphorbol Acetate co-treated with Calcimycin] affects positive regulation of tumor necrosis factor production], in Mast Cells, Cell Line (PMID 23535185)
- pyrrolidine dithiocarbamic acid inhibits the reaction [[Tetradecanoylphorbol Acetate co-treated with Calcimycin] affects positive regulation of tumor necrosis factor production], in Mast Cells, Cell Line (PMID 23535185)
- SB 203580 inhibits the reaction [[Tetradecanoylphorbol Acetate co-treated with Calcimycin] affects positive regulation of tumor necrosis factor production], in Mast Cells, Cell Line (PMID 23535185)
- [Tetradecanoylphorbol Acetate co-treated with Calcimycin] affects positive regulation of tumor necrosis factor production, in Mast Cells, Cell Line (PMID 23426871, 23535185)
- Tetradecanoylphorbol Acetate affects positive regulation of vascular endothelial growth factor production, in Human Umbilical Vein Endothelial Cells, Cells, Cultured (PMID 8537383)
- Tetradecanoylphorbol Acetate affects positive regulation of vascular endothelial growth factor production, in Dermis, Microvessels, Endothelial Cells, Cells, Cultured (PMID 8537383)
- 1-(5-Isoquinolinesulfonyl)-2-Methylpiperazine inhibits the reaction [Tetradecanoylphorbol Acetate promotes the reaction [Buthionine Sulfoximine results in increased prostaglandin biosynthetic process]], in Human Umbilical Vein Endothelial Cells, Cells, Cultured (PMID 11164475)
- 1-(5-Isoquinolinesulfonyl)-2-Methylpiperazine inhibits the reaction [Tetradecanoylphorbol Acetate results in increased prostaglandin biosynthetic process], in Human Umbilical Vein Endothelial Cells, Cells, Cultured (PMID 11164475)
- Apigenin inhibits the reaction [Tetradecanoylphorbol Acetate results in increased prostaglandin biosynthetic process], in Colon, Epithelial Cells, Cell Line, Transformed (PMID 16552572)
- Buthionine Sulfoximine promotes the reaction [Tetradecanoylphorbol Acetate results in increased prostaglandin biosynthetic process], in Skin, Fibroblasts, Cells, Cultured (PMID 11164475)
- Quercetin affects the reaction [Tetradecanoylphorbol Acetate results in increased prostaglandin biosynthetic process], in Colon, Epithelial Cells, Cell Line, Transformed (PMID 16552572)
- Quercetin inhibits the reaction [Buthionine Sulfoximine promotes the reaction [Tetradecanoylphorbol Acetate results in increased prostaglandin biosynthetic process]], in Skin, Fibroblasts, Cells, Cultured (PMID 11164475)
- Quercetin inhibits the reaction [Tetradecanoylphorbol Acetate results in increased prostaglandin biosynthetic process], in Skin, Fibroblasts, Cells, Cultured (PMID 11164475)
- Tetradecanoylphorbol Acetate promotes the reaction [Buthionine Sulfoximine results in increased prostaglandin biosynthetic process], in Skin, Fibroblasts, Cells, Cultured (PMID 11164475)
- Tetradecanoylphorbol Acetate promotes the reaction [Buthionine Sulfoximine results in increased prostaglandin biosynthetic process], in Human Umbilical Vein Endothelial Cells, Cells, Cultured (PMID 11164475)
- Tetradecanoylphorbol Acetate results in increased prostaglandin biosynthetic process, in Colon, Epithelial Cells, Cell Line, Transformed (PMID 16552572)
- Tetradecanoylphorbol Acetate results in increased prostaglandin biosynthetic process, in Skin, Fibroblasts, Cells, Cultured (PMID 11164475)
- Tetradecanoylphorbol Acetate results in increased prostaglandin biosynthetic process, in Human Umbilical Vein Endothelial Cells, Cells, Cultured (PMID 11164475)
- tricin inhibits the reaction [Tetradecanoylphorbol Acetate results in increased prostaglandin biosynthetic process], in Colon, Epithelial Cells, Cell Line, Transformed (PMID 16552572)
- beta-ionone inhibits the reaction [[Tetradecanoylphorbol Acetate results in increased prostaglandin secretion] which results in increased secretion of Dinoprostone], in Cell Line, Tumor (PMID 31506784)
- Tetradecanoylphorbol Acetate results in increased prostaglandin secretion, in Cell Line, Tumor (PMID 31506784)
- [Tetradecanoylphorbol Acetate results in increased prostaglandin secretion] which results in increased secretion of Dinoprostone, in Cell Line, Tumor (PMID 31506784)
- mangiferin inhibits the reaction [Tetradecanoylphorbol Acetate results in increased protein kinase B signaling], in Neuroglia, Cell Line, Tumor (PMID 22465218)
- Tetradecanoylphorbol Acetate results in increased protein kinase B signaling, in Neuroglia, Cell Line, Tumor (PMID 22465218)
- Quercetin inhibits the reaction [Tetradecanoylphorbol Acetate results in increased protein kinase C activity], in Human Umbilical Vein Endothelial Cells, Cell Line, Transformed (PMID 10484327)
- Staurosporine inhibits the reaction [Tetradecanoylphorbol Acetate results in increased protein kinase C activity], in Human Umbilical Vein Endothelial Cells, Cell Line, Transformed (PMID 10484327)
- Tetradecanoylphorbol Acetate results in increased protein kinase C activity, in Human Umbilical Vein Endothelial Cells, Cell Line, Transformed (PMID 10484327)
- Oils, Volatile inhibits the reaction [[Tetradecanoylphorbol Acetate co-treated with Calcimycin] results in increased protein phosphorylation], in Jurkat Cells (PMID 23941771)
- Plant Oils inhibits the reaction [[Tetradecanoylphorbol Acetate co-treated with Calcimycin] results in increased protein phosphorylation], in Jurkat Cells (PMID 23941771)
- [Tetradecanoylphorbol Acetate co-treated with Calcimycin] results in increased protein phosphorylation, in Jurkat Cells (PMID 23941771)
- Tetradecanoylphorbol Acetate results in increased protein phosphorylation, in Lung, Cell Line (PMID 7662713)
- [Nigericin co-treated with Tetradecanoylphorbol Acetate] results in increased protein processing, in Cells, Cultured (PMID 23430110)
- PML protein promotes the reaction [[Nigericin co-treated with Tetradecanoylphorbol Acetate] results in increased protein processing], in Cells, Cultured (PMID 23430110)
- Indomethacin inhibits the reaction [Tetradecanoylphorbol Acetate results in decreased P-type sodium:potassium-exchanging transporter activity], in Caco-2 Cells (PMID 35946054)
- Tetradecanoylphorbol Acetate results in decreased P-type sodium:potassium-exchanging transporter activity, in Caco-2 Cells (PMID 35946054)
- Wortmannin inhibits the reaction [Tetradecanoylphorbol Acetate results in decreased P-type sodium:potassium-exchanging transporter activity], in Caco-2 Cells (PMID 35946054)
- 1,4-naphthoquinone inhibits the reaction [Tetradecanoylphorbol Acetate results in increased reactive oxygen species biosynthetic process], in Endothelial Cells (PMID 10865939)
- 8-(N,N-diethylamino)octyl-3,4,5-trimethoxybenzoate inhibits the reaction [Tetradecanoylphorbol Acetate results in increased reactive oxygen species biosynthetic process], in Endothelial Cells (PMID 10865939)
- acetovanillone inhibits the reaction [Tetradecanoylphorbol Acetate results in increased reactive oxygen species biosynthetic process], in Endothelial Cells (PMID 10865939)
- caffeic acid inhibits the reaction [Tetradecanoylphorbol Acetate results in increased reactive oxygen species biosynthetic process], in Endothelial Cells (PMID 10865939)
- diphenyleneiodonium inhibits the reaction [[Tetradecanoylphorbol Acetate co-treated with Ionomycin] results in increased reactive oxygen species biosynthetic process], in Liver, Cell Line, Tumor (PMID 27989599)
- diphenyleneiodonium inhibits the reaction [Tetradecanoylphorbol Acetate results in increased reactive oxygen species biosynthetic process], in Endothelial Cells (PMID 10865939)
- Disulfiram inhibits the reaction [Tetradecanoylphorbol Acetate results in increased reactive oxygen species biosynthetic process], in Endothelial Cells (PMID 10865939)
- esculetin inhibits the reaction [Tetradecanoylphorbol Acetate results in increased reactive oxygen species biosynthetic process], in Endothelial Cells (PMID 10865939)
- imidazole inhibits the reaction [Tetradecanoylphorbol Acetate results in increased reactive oxygen species biosynthetic process], in Endothelial Cells (PMID 10865939)
- Lycopene inhibits the reaction [[Tetradecanoylphorbol Acetate co-treated with Ionomycin] results in increased reactive oxygen species biosynthetic process], in Liver, Cell Line, Tumor (PMID 27989599)
- Penicillamine inhibits the reaction [Tetradecanoylphorbol Acetate results in increased reactive oxygen species biosynthetic process], in Endothelial Cells (PMID 10865939)
- protocatechualdehyde inhibits the reaction [Tetradecanoylphorbol Acetate results in increased reactive oxygen species biosynthetic process], in Endothelial Cells (PMID 10865939)
- protocatechuic acid inhibits the reaction [Tetradecanoylphorbol Acetate results in increased reactive oxygen species biosynthetic process], in Endothelial Cells (PMID 10865939)
- pyridine inhibits the reaction [Tetradecanoylphorbol Acetate results in increased reactive oxygen species biosynthetic process], in Endothelial Cells (PMID 10865939)
- Quercetin inhibits the reaction [Tetradecanoylphorbol Acetate results in increased reactive oxygen species biosynthetic process], in Endothelial Cells (PMID 10865939)
- Quinacrine inhibits the reaction [Tetradecanoylphorbol Acetate results in increased reactive oxygen species biosynthetic process], in Endothelial Cells (PMID 10865939)
- [Tetradecanoylphorbol Acetate co-treated with Ionomycin] results in increased reactive oxygen species biosynthetic process, in Liver, Cell Line, Tumor (PMID 27989599)
- Tetradecanoylphorbol Acetate results in increased reactive oxygen species biosynthetic process, in Endothelial Cells (PMID 10865939)
- Trifluoperazine inhibits the reaction [Tetradecanoylphorbol Acetate results in increased reactive oxygen species biosynthetic process], in Endothelial Cells (PMID 10865939)
- vanillin inhibits the reaction [Tetradecanoylphorbol Acetate results in increased reactive oxygen species biosynthetic process], in Endothelial Cells (PMID 10865939)
- W 7 inhibits the reaction [Tetradecanoylphorbol Acetate results in increased reactive oxygen species biosynthetic process], in Endothelial Cells (PMID 10865939)
- Acetaminophen inhibits the reaction [[Tetradecanoylphorbol Acetate results in increased reactive oxygen species metabolic process] which results in increased abundance of Reactive Oxygen Species], in Neutrophils (PMID 39428054)
- acetovanillone inhibits the reaction [[Graphite analog co-treated with Tetradecanoylphorbol Acetate] results in increased reactive oxygen species metabolic process], in Monocytes, Cell Line (PMID 25446327)
- Acetylcysteine inhibits the reaction [[Graphite analog co-treated with Tetradecanoylphorbol Acetate] results in increased reactive oxygen species metabolic process], in Monocytes, Cell Line (PMID 25446327)
- diphenyleneiodonium inhibits the reaction [[Graphite analog co-treated with Tetradecanoylphorbol Acetate] results in increased reactive oxygen species metabolic process], in Monocytes, Cell Line (PMID 25446327)
- [Disulfiram co-treated with Zinc Sulfate] inhibits the reaction [[Tetradecanoylphorbol Acetate affects reactive oxygen species metabolic process] which results in increased abundance of Reactive Oxygen Species], in Macrophages (PMID 32712770)
- [Graphite analog co-treated with Tetradecanoylphorbol Acetate] results in increased reactive oxygen species metabolic process, in Monocytes, Cell Line (PMID 25446327)
- [Lipopolysaccharides analog co-treated with Tetradecanoylphorbol Acetate] results in increased reactive oxygen species metabolic process, in Monocytes, Cell Line (PMID 25446327)
- [sodium arsenite results in increased abundance of Arsenic] inhibits the reaction [[Tetradecanoylphorbol Acetate results in increased reactive oxygen species metabolic process] which results in increased abundance of Reactive Oxygen Species], in Neutrophils (PMID 33063558)
- Sodium Azide inhibits the reaction [[Graphite analog co-treated with Tetradecanoylphorbol Acetate] results in increased reactive oxygen species metabolic process], in Monocytes, Cell Line (PMID 25446327)
- Tetradecanoylphorbol Acetate affects reactive oxygen species metabolic process, in Macrophages (PMID 32712770)
- Tetradecanoylphorbol Acetate affects reactive oxygen species metabolic process, in Trophoblasts, Cell Line, Tumor (PMID 32357311)
- Tetradecanoylphorbol Acetate affects reactive oxygen species metabolic process, in Placenta, Trophoblasts, Cell Line, Transformed, Intracellular Space (PMID 34302491)
- Tetradecanoylphorbol Acetate affects reactive oxygen species metabolic process, in Placenta, Trophoblasts, Cell Line, Tumor (PMID 34302491)
- [Tetradecanoylphorbol Acetate affects reactive oxygen species metabolic process] which results in increased abundance of Reactive Oxygen Species, in Macrophages (PMID 32712770)
- [Tetradecanoylphorbol Acetate affects reactive oxygen species metabolic process] which results in increased abundance of Reactive Oxygen Species, in Trophoblasts, Cell Line, Tumor (PMID 32357311)
- [Tetradecanoylphorbol Acetate affects reactive oxygen species metabolic process] which results in increased abundance of Reactive Oxygen Species, in Placenta, Trophoblasts, Cell Line, Transformed, Intracellular Space (PMID 34302491)
- [Tetradecanoylphorbol Acetate affects reactive oxygen species metabolic process] which results in increased abundance of Reactive Oxygen Species, in Placenta, Trophoblasts, Cell Line, Tumor (PMID 34302491)
- Tetradecanoylphorbol Acetate results in increased reactive oxygen species metabolic process, in Neutrophils (PMID 33063558, 39428054)
- [Tetradecanoylphorbol Acetate results in increased reactive oxygen species metabolic process] which results in increased abundance of Reactive Oxygen Species, in Neutrophils (PMID 33063558, 39428054)
- Ziram inhibits the reaction [[Tetradecanoylphorbol Acetate affects reactive oxygen species metabolic process] which results in increased abundance of Reactive Oxygen Species], in Macrophages (PMID 32712770)
- Tetradecanoylphorbol Acetate affects regulation of cell migration, in Human Umbilical Vein Endothelial Cells (PMID 24211779)
- Rosmarinic Acid inhibits the reaction [Tetradecanoylphorbol Acetate affects regulation of ERK1 and ERK2 cascade], in Human Umbilical Vein Endothelial Cells, Cells, Cultured (PMID 23774263)
- Tetradecanoylphorbol Acetate affects regulation of ERK1 and ERK2 cascade, in Human Umbilical Vein Endothelial Cells, Cells, Cultured (PMID 23774263)
- [Tetradecanoylphorbol Acetate co-treated with Calcimycin] affects regulation of ERK1 and ERK2 cascade, in Mast Cells, Cell Line (PMID 23426871)
- Tetradecanoylphorbol Acetate affects regulation of G1/S transition of mitotic cell cycle, in HL-60 Cells (PMID 26330309)
- 3,3',4,5'-tetrahydroxystilbene inhibits the reaction [[Tetradecanoylphorbol Acetate co-treated with Calcimycin] affects regulation of JNK cascade], in Mast Cells, Cell Line (PMID 23426871)
- Rosmarinic Acid inhibits the reaction [Tetradecanoylphorbol Acetate affects regulation of JNK cascade], in Human Umbilical Vein Endothelial Cells, Cells, Cultured (PMID 23774263)
- Tetradecanoylphorbol Acetate affects regulation of JNK cascade, in Human Umbilical Vein Endothelial Cells, Cells, Cultured (PMID 23774263)
- [Tetradecanoylphorbol Acetate co-treated with Calcimycin] affects regulation of JNK cascade, in Mast Cells, Cell Line (PMID 23426871)
- Tetradecanoylphorbol Acetate results in increased regulation of MAPK cascade, in Jurkat Cells (PMID 31068361)
- Melatonin affects the reaction [Tetradecanoylphorbol Acetate affects regulation of membrane potential], in Neutrophils (PMID 9468117)
- Tetradecanoylphorbol Acetate affects regulation of membrane potential, in Neutrophils (PMID 9468117)
- Tetradecanoylphorbol Acetate inhibits the reaction [Glucose deficiency results in decreased regulation of mitochondrial membrane potential], in Lung, Cell Line, Tumor (PMID 17309078)
- Tetradecanoylphorbol Acetate affects regulation of mitotic cell cycle, in HL-60 Cells (PMID 26330309)
- 3,3',4,5'-tetrahydroxystilbene inhibits the reaction [[Tetradecanoylphorbol Acetate co-treated with Calcimycin] affects regulation of p38MAPK cascade], in Mast Cells, Cell Line (PMID 23426871)
- Rosmarinic Acid inhibits the reaction [Tetradecanoylphorbol Acetate affects regulation of p38MAPK cascade], in Human Umbilical Vein Endothelial Cells, Cells, Cultured (PMID 23774263)
- Tetradecanoylphorbol Acetate affects regulation of p38MAPK cascade, in Human Umbilical Vein Endothelial Cells, Cells, Cultured (PMID 23774263)
- [Tetradecanoylphorbol Acetate co-treated with Calcimycin] affects regulation of p38MAPK cascade, in Mast Cells, Cell Line (PMID 23426871)
- [Tetradecanoylphorbol Acetate co-treated with Ionomycin] results in increased release from viral latency, in Blood (PMID 25822022)
- Acetaminophen inhibits the reaction [Tetradecanoylphorbol Acetate results in increased respiratory burst], in Neutrophils (PMID 39428054)
- ammonium 2,3,3,3-tetrafluoro-2-(heptafluoropropoxy)-propanoate inhibits the reaction [[Tetradecanoylphorbol Acetate results in increased respiratory burst] which results in increased abundance of Reactive Oxygen Species], in HL-60 Cells (PMID 36788734)
- ammonium 2,3,3,3-tetrafluoro-2-(heptafluoropropoxy)-propanoate inhibits the reaction [[Tetradecanoylphorbol Acetate results in increased respiratory burst] which results in increased abundance of Reactive Oxygen Species], in Neutrophils (PMID 36788734)
- perfluorohexanoic acid inhibits the reaction [[Tetradecanoylphorbol Acetate results in increased respiratory burst] which results in increased abundance of Reactive Oxygen Species], in HL-60 Cells (PMID 36788734)
- perfluorooctanoic acid inhibits the reaction [[Tetradecanoylphorbol Acetate results in increased respiratory burst] which results in increased abundance of Reactive Oxygen Species], in HL-60 Cells (PMID 36788734)
- Tetradecanoylphorbol Acetate results in increased respiratory burst, in Neutrophils (PMID 39428054)
- Rosuvastatin Calcium inhibits the reaction [Tetradecanoylphorbol Acetate results in increased response to oxidative stress], in HL-60 Cells (PMID 18154958)
- Tetradecanoylphorbol Acetate inhibits the reaction [Glucose deficiency results in increased response to oxidative stress], in Lung, Cell Line, Tumor (PMID 17309078)
- Tetradecanoylphorbol Acetate results in increased response to oxidative stress, in Neutrophils (PMID 3037731)
- Tetradecanoylphorbol Acetate results in increased response to oxidative stress, in HL-60 Cells (PMID 18154958)
- Tobacco Smoke Pollution promotes the reaction [Tetradecanoylphorbol Acetate results in increased response to oxidative stress], in Neutrophils (PMID 3037731)
- CORO1B protein modified form affects the reaction [Tetradecanoylphorbol Acetate results in increased ruffle assembly], in Fibroblasts, Cell Line (PMID 16027158)
- CORO1B protein promotes the reaction [Tetradecanoylphorbol Acetate results in increased ruffle assembly], in Fibroblasts, Cell Line (PMID 16027158)
- Ethanol inhibits the reaction [[Guanosine 5'-O-(3-Thiotriphosphate) co-treated with Tetradecanoylphorbol Acetate] results in increased serotonin secretion by platelet], in Blood Platelets (PMID 8928743)
- [Guanosine 5'-O-(3-Thiotriphosphate) co-treated with Tetradecanoylphorbol Acetate] results in increased serotonin secretion by platelet, in Blood Platelets (PMID 8928743)
- Guanosine 5'-O-(3-Thiotriphosphate) promotes the reaction [Tetradecanoylphorbol Acetate results in increased serotonin secretion by platelet], in Blood Platelets (PMID 8928743)
- Quercetin inhibits the reaction [[Guanosine 5'-O-(3-Thiotriphosphate) co-treated with Tetradecanoylphorbol Acetate] results in increased serotonin secretion by platelet], in Blood Platelets (PMID 8928743)
- Quinacrine inhibits the reaction [[Guanosine 5'-O-(3-Thiotriphosphate) co-treated with Tetradecanoylphorbol Acetate] results in increased serotonin secretion by platelet], in Blood Platelets (PMID 8928743)
- Tetradecanoylphorbol Acetate promotes the reaction [Calcium results in increased serotonin secretion by platelet], in Blood Platelets (PMID 8928743)
- Tetradecanoylphorbol Acetate promotes the reaction [Guanosine 5'-O-(3-Thiotriphosphate) results in increased serotonin secretion by platelet], in Blood Platelets (PMID 8928743)
- Tetradecanoylphorbol Acetate results in increased serotonin secretion by platelet, in Blood Platelets (PMID 8928743)
- 4-aminophenol inhibits the reaction [[Tetradecanoylphorbol Acetate affects superoxide anion generation] which results in increased abundance of Superoxides], in HL-60 Cells (PMID 36184561)
- 6-hydroxy-2,5,7,8-tetramethylchroman-2-carboxylic acid affects the reaction [[Tetradecanoylphorbol Acetate affects superoxide anion generation] which results in increased abundance of Superoxides], in HL-60 Cells (PMID 36184561)
- Acetaminophen affects the reaction [[Tetradecanoylphorbol Acetate affects superoxide anion generation] which results in increased abundance of Superoxides], in HL-60 Cells (PMID 36184561)
- Curcumin inhibits the reaction [Tetradecanoylphorbol Acetate results in increased superoxide anion generation], in HL-60 Cells (PMID 12628514)
- manganese chloride inhibits the reaction [Tetradecanoylphorbol Acetate results in increased superoxide anion generation], in Neutrophils (PMID 22906169)
- manganese chloride inhibits the reaction [Tetradecanoylphorbol Acetate results in increased superoxide anion generation], in Macrophages (PMID 22906169)
- Oleanolic Acid inhibits the reaction [Tetradecanoylphorbol Acetate results in increased superoxide anion generation], in HL-60 Cells (PMID 12628514)
- phenethyl isothiocyanate inhibits the reaction [Tetradecanoylphorbol Acetate results in increased superoxide anion generation], in HL-60 Cells (PMID 12628514)
- Tamoxifen inhibits the reaction [Tetradecanoylphorbol Acetate results in increased superoxide anion generation], in HL-60 Cells (PMID 12628514)
- Tetradecanoylphorbol Acetate affects superoxide anion generation, in HL-60 Cells (PMID 36184561)
- [Tetradecanoylphorbol Acetate affects superoxide anion generation] which results in increased abundance of Superoxides, in HL-60 Cells (PMID 36184561)
- Tetradecanoylphorbol Acetate results in increased superoxide anion generation, in Neutrophils (PMID 22906169, 34144024)
- Tetradecanoylphorbol Acetate results in increased superoxide anion generation, in Macrophages (PMID 22906169)
- Tetradecanoylphorbol Acetate results in increased superoxide anion generation, in HL-60 Cells (PMID 12628514)
- Tetradecanoylphorbol Acetate results in increased superoxide anion generation, in Monocytes, Cell Line, Tumor (PMID 28512001)
- [Tetradecanoylphorbol Acetate results in increased superoxide anion generation] which results in increased abundance of Superoxides, in Neutrophils (PMID 34144024)
- Amiodarone inhibits the reaction [[Ionomycin co-treated with Tetradecanoylphorbol Acetate] results in increased T cell activation], in T-Lymphocytes (PMID 25073960)
- Amiodarone inhibits the reaction [[[Ionomycin co-treated with Tetradecanoylphorbol Acetate] results in increased T cell activation] which results in increased expression of CD69 protein], in T-Lymphocytes (PMID 25073960)
- Amiodarone inhibits the reaction [[[Ionomycin co-treated with Tetradecanoylphorbol Acetate] results in increased T cell activation] which results in increased expression of IL2RA protein], in T-Lymphocytes (PMID 25073960)
- [Ionomycin co-treated with Tetradecanoylphorbol Acetate] results in increased T cell activation, in T-Lymphocytes (PMID 25073960)
- [[Ionomycin co-treated with Tetradecanoylphorbol Acetate] results in increased T cell activation] which results in increased expression of CD69 protein, in T-Lymphocytes (PMID 25073960)
- [[Ionomycin co-treated with Tetradecanoylphorbol Acetate] results in increased T cell activation] which results in increased expression of IL2RA protein, in T-Lymphocytes (PMID 25073960)
- Oils, Volatile inhibits the reaction [[Calcimycin co-treated with Tetradecanoylphorbol Acetate] results in increased T cell activation], in Jurkat Cells (PMID 23941771)
- Plant Oils inhibits the reaction [[Tetradecanoylphorbol Acetate co-treated with Calcimycin] results in increased T cell activation], in Jurkat Cells (PMID 23941771)
- [Tetradecanoylphorbol Acetate co-treated with Calcimycin] results in increased T cell activation, in Jurkat Cells (PMID 23941771)
- Atrazine inhibits the reaction [Tetradecanoylphorbol Acetate results in increased wound healing, spreading of cells], in Hep G2 Cells (PMID 24211529)
- kahweol acetate inhibits the reaction [Tetradecanoylphorbol Acetate results in increased wound healing, spreading of cells], in Connective Tissue, Cell Line, Tumor (PMID 30590137)
- Tetradecanoylphorbol Acetate results in increased wound healing, spreading of cells, in Hep G2 Cells (PMID 24211529)
- Tetradecanoylphorbol Acetate results in increased wound healing, spreading of cells, in Connective Tissue, Cell Line, Tumor (PMID 30590137)
